# HexR2 - Oceanospirillales/Alteromonadales

Organism: Oceanospirillales/Alteromonadales
Source: RegPrecise 3
Regulator type: Transcription factor
Regulation mode: repressor (activator)
Genomes: Marinobacter aqueolei (8 genes); Marinobacter sp. ELB17 (7 genes); Hahella chejuensis KCTC 2396 (9 genes)
Most common sites: GTAGTAGTTTTA, TAAAACTACTAC, GTAGTAAAGTTA, TAACTTTACTAC, GTAGTAAATGTA, GTAGTAATTTTA

Regulated gene orthologs, most conserved first:
- hexR (Central carbohydrate metabolism transcription regulator HexR, RpiR family): 3 of 3 genomes (Maqu_1835, MELB17_08903, HCH_00346)
- zwf (Glucose-6-phosphate 1-dehydrogenase (EC 1.1.1.49)): 3 of 3 genomes (Maqu_1834, MELB17_08908, HCH_00347)
- pgl (6-phosphogluconolactonase (EC 3.1.1.31), eukaryotic type): 3 of 3 genomes (Maqu_1833, MELB17_08913, HCH_00348)
- eda (4-Hydroxy-2-oxoglutarate aldolase (EC 4.1.3.16) / 2-dehydro-3-deoxyphosphogluconate aldolase (EC 4.1.2.14)): 3 of 3 genomes (Maqu_1832, MELB17_08918, HCH_00349)
- edd (Phosphogluconate dehydratase (EC 4.2.1.12)): 3 of 3 genomes (Maqu_1830, MELB17_08933, HCH_00433)
- pykA (Pyruvate kinase (EC 2.7.1.40)): 3 of 3 genomes (Maqu_1831, MELB17_08923, HCH_00431)
- glk (Glucokinase (EC 2.7.1.2)): 2 of 3 genomes (Maqu_1829, HCH_00434)
- gapA (NAD-dependent glyceraldehyde-3-phosphate dehydrogenase (EC 1.2.1.12)): 2 of 3 genomes (MELB17_08928, HCH_00432)
- PF00248 (Putative aldo/keto reductase): 1 of 3 genomes (HCH_00435)

Biological process: Central carbohydrate metabolism
Effector: 2-keto-3-deoxy-6-phosphogluconate
Regulator family: RpiR
